# mcbR regulon

Organism: Escherichia coli K-12 MG1655
Source: CoryneRegNet 7

Activated targets (3):
Operon starting at b1259
  - yciF (b1258), DUF892 domain-containing protein YciF: experimental (RegulonDB)
  - yciE (b1257), DUF892 domain-containing protein YciE: experimental (RegulonDB)
  - yciG (b1259), stress-induced bacterial acidophilic repeat motifs-containing protein YciG: site AGGGAAAATATATTTTGAGGAA and ACATTCTGGATATATTAACAAT, experimental (RegulonDB)

Repressed targets (1):
- mcbA (b0806), DUF1471 domain-containing protein McbA: experimental (RegulonDB)

Regulator gene: b1450, DNA-binding transcriptional dual regulator McbR
